cyclic bis(3'->5')diadenylate 3'-adenylylhydrolase
KEGG reaction R12345

Equation:
Cyclic di-3',5'-adenylate + H2O <=> 5'-O-Phosphonoadenylyl-(3'->5')-adenosine

Compounds:
- H2O (C00001, H2O)
- Cyclic di-3',5'-adenylate (C20565, C20H24N10O12P2)
- 5'-O-Phosphonoadenylyl-(3'->5')-adenosine (C22092, C20H26N10O13P2)

Substrate-product pairs:
- Cyclic di-3',5'-adenylate / 5'-O-Phosphonoadenylyl-(3'->5')-adenosine (RC00296)

Enzymes:
- cyclic-di-AMP phosphodiesterase (EC 3.1.4.59)

Orthologs:
- cyclic-di-AMP phosphodiesterase (gdpP, K22927)
